Reaction catalysed:
- all-trans-beta-carotene + O2 = beta-ionone + all-trans-10'-apo-beta-carotenal
Rhea reactions: all-trans-beta-carotene + O2 = beta-ionone + all-trans-10'-apo-beta-carotenal (RHEA:26389)
Cofactors recorded on its proteins: Fe(2+) (5)

Swiss-Prot proteins (5 in 5 organisms):
- Homo sapiens (Human): BCO2 (Q9BYV7)
- Macaca fascicularis (Crab-eating macaque) (Cynomolgus monkey): BCO2 (Q8HXG8)
- Mus musculus (Mouse): Bco2 (Q99NF1)
- Mustela putorius furo (European domestic ferret) (Mustela furo): BCO2 (Q6QT07)
- Pongo abelii (Sumatran orangutan) (Pongo pygmaeus abelii): BCO2 (Q5RF16)

This is EC 1.13.11.71, carotenoid-9',10'-cleaving dioxygenase.
Other names: beta-carotene 9',10'-monooxygenase
Class: Oxidoreductases (EC 1.-.-.-) > Acting on single donors with incorporation of molecular oxygen (oxygenases). The oxygen incorporated need not be derived from O2 (EC 1.13.-.-) > With incorporation of two atoms of oxygen (EC 1.13.11.-)
Comments:
- The enzyme catalyzes the asymmetric oxidative cleavage of carotenoids.
- The mammalian enzyme can also cleave all-trans-lycopene.
- Formerly EC 1.14.99.n2.
